Ligand: [3H]CGP39653
Type: synthetic organic

Targets:
- GluN1 [GRIN1] (antagonist, selective; human)
- GluN2A [GRIN2A] (antagonist, non-selective; human)
- GluN2B [GRIN2B] (antagonist, non-selective; human)
- GluN2C [GRIN2C] (antagonist, non-selective; human)
- GluN2D [GRIN2D] (antagonist, non-selective; human)